Canonical NF-kappaB pathway

Organism: Homo sapiens
Source: NCI-Nature Pathway Interaction Database nfkappabcanonicalpathway

Outcomes:
- proteasomal ubiquitin-dependent protein catabolic process: activated by: I kappa B alpha (NFKBIA) {inactive, ubiquitinylated lysine at 21, ubiquitinylated lysine at 22, O-phospho-L-serine at 32, O-phospho-L-serine at 36}

Steps (the source gives no order; links and order are inferred where one step's product is used by another):

Step 1: Transport with reaction
Reaction: NEMO (IKBKG) [cytoplasm] => NEMO (IKBKG) {sumoylated lysine at 277, sumoylated lysine at 309} [nucleus]
Evidence (PubMed): 16497931
Leads to: step 2

Step 2: Complex assembly
Reaction: ATM {active} + NEMO (IKBKG) {sumoylated lysine at 277, sumoylated lysine at 309} => NEMO/ATM
Takes place in: nucleus
Where:
  NEMO/ATM = complex of NEMO (IKBKG) {O-phospho-L-serine at 85, ubiquitinylated lysine at 277, ubiquitinylated lysine at 309}, ATM
Evidence (PubMed): 14651848, 16497931
Leads to: step 3

Step 3: Complex assembly
Reaction: NEMO/ATM [nucleus] => NEMO (IKBKG) {O-phospho-L-serine at 85, ubiquitinylated lysine at 277, ubiquitinylated lysine at 309} [cytoplasm] + ATM {active} [nucleus]
Leads to: step 4, step 2

Step 4: Complex assembly
Reaction: IKK beta (IKBKB) + NEMO (IKBKG) {O-phospho-L-serine at 85, ubiquitinylated lysine at 277, ubiquitinylated lysine at 309} + IKK alpha (CHUK) => IKK complex {active, form 1}
Takes place in: cytoplasm
Where:
  IKK complex {active, form 1} = complex of NEMO (IKBKG) {O-phospho-L-serine at 85, ubiquitinylated lysine at 277, ubiquitinylated lysine at 309}, IKK alpha (CHUK), IKK beta (IKBKB)
Leads to: step 5

Step 5: Complex assembly
Reaction: ELKS (ERC1) + IKK complex {active, form 1} => IKK complex/ELKS
Takes place in: cytoplasm
Where:
  IKK complex/ELKS = complex of NEMO (IKBKG) {O-phospho-L-serine at 85, ubiquitinylated lysine at 277, ubiquitinylated lysine at 309}, ELKS (ERC1), IKK alpha (CHUK), IKK beta (IKBKB)
Evidence (PubMed): 15218148
Leads to: step 6

Step 6
Reaction: IKK complex/ELKS [cytoplasm] => IKK complex/ELKS {active, form 2}
Enzyme or catalyst: MAP3Ks (MAP3K3) {active}
Where:
  IKK complex/ELKS {active, form 2} = complex of NEMO (IKBKG) {O-phospho-L-serine at 85, ubiquitinylated lysine at 277, ubiquitinylated lysine at 309}, ELKS (ERC1), IKK alpha (CHUK) {O-phospho-L-serine at 176, O-phospho-L-serine at 180}, IKK beta (IKBKB) {O-phospho-L-serine at 177, O-phospho-L-serine at 181}
Evidence (PubMed): 9819420, 9346241, 15218148, 16267042
Leads to: step 10, step 7, step 8

Step 7
Reaction: IKK complex/ELKS {active, form 2} => IKK complex/ELKS {inactive}
Where:
  IKK complex/ELKS {inactive} = complex of NEMO (IKBKG) {O-phospho-L-serine at 85, ubiquitinylated lysine at 277, sumoylated lysine at 309}, ELKS (ERC1), IKK alpha (CHUK) {O-phospho-L-serine, O-phospho-L-serine at 176, O-phospho-L-serine at 180}, IKK beta (IKBKB) {O-phospho-L-serine, ubiquitinylated lysine at 173, O-phospho-L-serine at 177, O-phospho-L-serine at 181}
Evidence (PubMed): 12657630, 10195894

Step 8
Reaction: IKK complex/ELKS {active, form 2} => IKK complex/ELKS {active, form 1}
Activated by: the process tumor necrosis factor receptor activity
Where:
  IKK complex/ELKS {active, form 1} = complex of ELKS (ERC1), IKK alpha (CHUK) {O-phospho-L-serine at 176, O-phospho-L-serine at 180}, IKK beta (IKBKB) {O-phospho-L-serine at 177, O-phospho-L-serine at 181}, NEMO (IKBKG) {O-phospho-L-serine at 31, O-phospho-L-serine at 43, O-phospho-L-serine at 85, ubiquitinylated lysine at 277, ubiquitinylated lysine at 309, O-phospho-L-serine at 376}

Step 9: Complex assembly
Reaction: PKC alpha (PRKCA) + IKK complex {form 1} [cytoplasm] => IKK complex/PKC alpha {active}
Where:
  IKK complex {form 1} = complex of IKK alpha (CHUK), IKK beta (IKBKB), NEMO (IKBKG)
  IKK complex/PKC alpha {active} = complex of NEMO (IKBKG) {O-phospho-L-serine at 85, ubiquitinylated lysine at 277, ubiquitinylated lysine at 309}, IKK alpha (CHUK) {O-phospho-L-serine at 176, O-phospho-L-serine at 180}, IKK beta (IKBKB) {O-phospho-L-serine at 177, O-phospho-L-serine at 181}, PKC alpha (PRKCA)
Evidence (PubMed): 9660950
Leads to: step 10

Step 10
Reaction: NF kappa B1 p50/RelA/I kappa B alpha {form 2} => NF kappa B1 p50/RelA/I kappa B alpha {active, form 1}
Takes place in: cytoplasm
Enzyme or catalyst: IKK complex/ELKS {active, form 2} | IKK complex/PKC alpha {active} | IKK complex {form 1}
Where:
  NF kappa B1 p50/RelA/I kappa B alpha {form 2} = complex of NF kappa B1 p50 (NFKB1) {inactive}, RelA, I kappa B alpha (NFKBIA)
  NF kappa B1 p50/RelA/I kappa B alpha {active, form 1} = complex of NF kappa B1 p50 (NFKB1) {inactive, O-phospho-L-serine}, RelA {O-phospho-L-serine at 276, O-phospho-L-serine at 536}, I kappa B alpha (NFKBIA) {O-phospho-L-serine at 32, O-phospho-L-serine at 36}
Evidence (PubMed): 9150141, 9660950, 7878466, 15218148, 7739562, 10521409
Leads to: step 11

Step 11: Complex assembly
Reaction: NF kappa B1 p50/RelA/I kappa B alpha {active, form 1} => I kappa B alpha (NFKBIA) {inactive, ubiquitinylated lysine at 21, ubiquitinylated lysine at 22, O-phospho-L-serine at 32, O-phospho-L-serine at 36} + NF kappa B1 p50/RelA {active, form 4}
Takes place in: cytoplasm
Enzyme or catalyst: beta TrCP1/SCF ubiquitin ligase complex
Where:
  NF kappa B1 p50/RelA {active, form 4} = complex of NF kappa B1 p50 (NFKB1) {O-phospho-L-serine}, RelA
  beta TrCP1/SCF ubiquitin ligase complex = complex of SCF ubiquitin ligase complex, beta TrCP1 (BTRC)
Leads to: step 12, proteasomal ubiquitin-dependent protein catabolic process

Step 12: Transport
Reaction: NF kappa B1 p50/RelA {active, form 4} [cytoplasm] => NF kappa B1 p50/RelA {active, form 4} [nucleus]
Leads to: step 13, step 15

Step 13: Gene expression
Product: I kappa B alpha (NFKBIA)
Takes place in: cytoplasm
Activated by: NF kappa B1 p50/RelA {active, form 4} [nucleus]
Leads to: step 14

Step 14: Transport
Reaction: I kappa B alpha (NFKBIA) [cytoplasm] => I kappa B alpha (NFKBIA) [nucleus]
Leads to: step 15

Step 15: Complex assembly
Reaction: I kappa B alpha (NFKBIA) + NF kappa B1 p50/RelA {active, form 4} => NF kappa B1 p50/RelA/I kappa B alpha {form 2}
Takes place in: nucleus
Leads to: step 16

Step 16: Transport
Reaction: NF kappa B1 p50/RelA/I kappa B alpha {form 2} [nucleus] => NF kappa B1 p50/RelA/I kappa B alpha {form 2} [cytoplasm]
Enzyme or catalyst: Exportin 1/RanGTP [nucleus]
Where:
  Exportin 1/RanGTP = complex of Exportin 1 (XPO1), Ran, GTP
Evidence (PubMed): 10688673, 11319224
Leads to: step 10, step 17

Step 17: Complex assembly
Inputs: NF kappa B1 p50/RelA/I kappa B alpha {form 2}
Takes place in: cytoplasm

Step 18
Reaction: NEMO (IKBKG) => NEMO (IKBKG) {ubiquitinylated lysine}
Takes place in: cytoplasm
Enzyme or catalyst: cIAP1/UbcH5C
Where:
  cIAP1/UbcH5C = complex of UBCH5C (UBE2D3), cIAP1 (BIRC2)
Evidence (PubMed): 12867425
Leads to: step 19, step 20

Step 19: Complex assembly
Reaction: IKK beta (IKBKB) + IKK alpha (CHUK) + NEMO (IKBKG) {ubiquitinylated lysine} => IKK complex {form 1}
Takes place in: cytoplasm

Step 20: Complex assembly
Reaction: IKK beta (IKBKB) + IKK alpha (CHUK) {O-phospho-L-threonine at 23} + NEMO (IKBKG) {ubiquitinylated lysine} => IKK complex {form 1}
Takes place in: cytoplasm

Step 21
Reaction: NEMO (IKBKG) => NEMO (IKBKG) {ubiquitinylated lysine at 285}
Takes place in: cytoplasm
Enzyme or catalyst: RIP2/NOD2
Where:
  RIP2/NOD2 = complex of RIP2 (RIPK2), NOD2
Evidence (PubMed): 15620648
Leads to: step 22, step 23

Step 22: Complex assembly
Reaction: IKK beta (IKBKB) + IKK alpha (CHUK) + NEMO (IKBKG) {ubiquitinylated lysine at 285} => IKK complex {form 1}
Takes place in: cytoplasm

Step 23
Reaction: NEMO (IKBKG) {ubiquitinylated lysine at 285} => NEMO (IKBKG) {inactive}
Takes place in: cytoplasm
Enzyme or catalyst: CYLD

Step 24
Reaction: NEMO (IKBKG) => NEMO (IKBKG) {ubiquitinylated lysine at 399}
Takes place in: cytoplasm
Enzyme or catalyst: BCL10/MALT1/TRAF6 {active}
Where:
  BCL10/MALT1/TRAF6 {active} = complex of TRAF6, BCL10, MALT1
Evidence (PubMed): 14695475
Leads to: step 25

Step 25: Complex assembly
Reaction: IKK beta (IKBKB) + NEMO (IKBKG) {ubiquitinylated lysine at 399} + IKK alpha (CHUK) => IKK complex {form 1}
Takes place in: cytoplasm

Step 26
Inputs: IKK alpha (CHUK)
Takes place in: cytoplasm

Step 27: Complex assembly
Reaction: NEMO (IKBKG) [cytoplasm] + A20 (TNFAIP3) + RIP2 (RIPK2) => NEMO/A20/RIP2
Where:
  NEMO/A20/RIP2 = complex of RIP2 (RIPK2), NEMO/A20
Evidence (PubMed): 10755617

Step 28
Reaction: NEMO (IKBKG) {ubiquitinylated lysine, O-phospho-L-serine at 85} => NEMO (IKBKG) {inactive, O-phospho-L-serine at 85}
Takes place in: cytoplasm
Enzyme or catalyst: CYLD
Evidence (PubMed): 12917691

Step 29: Complex assembly
Reaction: IKK complex {form 3} [cytoplasm] + A20 (TNFAIP3) => IKK complex/A20 [cytoplasm]
Enzyme or catalyst: TNF/TNFR1A
Where:
  IKK complex {form 3} = complex of NEMO (IKBKG) {O-phospho-L-serine at 85, ubiquitinylated lysine at 277, ubiquitinylated lysine at 309}, IKK alpha (CHUK), IKK beta (IKBKB)
  IKK complex/A20 = complex of NEMO (IKBKG) {O-phospho-L-serine at 85, ubiquitinylated lysine at 277, ubiquitinylated lysine at 309}, IKK alpha/A20, IKK beta (IKBKB)
  TNF/TNFR1A = complex of TNFR1A (TNFRSF1A), TNF-alpha

Members (24): ATM, BCL10, BIRC2, BTRC, CHUK, CYLD, ERC1, IKBKB, IKBKG, MALT1, MAP3K3, NFKB1, NFKBIA, NOD2, PRKCA, RAN, RELA, RIPK2, TNF, TNFAIP3, TNFRSF1A, TRAF6, UBE2D3, XPO1